PML-NB  (PML nuclear body)
Signalling relations curated in SPIKE. Organism: Homo sapiens.
J Cell Sci. 2006 Jun 15;119(Pt 12):2518-31.

- Complex with members: PML, SP100, SUMO1, CBX1, CBX3, CBX5, ATRX, DAXX, TOP3A, CREBBP, NBN